Smallbone2013 - Yeast metabolic model with modular rate law (BioModels BIOMD0000000472): Pyruvate metabolism
Organism: Saccharomyces cerevisiae S288C
7 reactions.
The model assigns no subsystems; reactions are grouped by the KEGG pathway of their KEGG reaction, so a group may be only a fragment of its pathway.

- 3-methyl-2-oxobutanoate + acetyl-CoA <-> 2-isopropylmalate + CoA in the cell. 2-isopropylmalate synthase, no gene assigned.
- acetyl-CoA + ATP + bicarbonate <-> ADP + malonyl-CoA + phosphate in the cell. acetyl-Coa carboxylase, no gene assigned.
- fumarate <-> (S)-malate in the cell. fumarase, no gene assigned.
- (S)-malate + NAD <-> NADH + oxaloacetate in the cell. malate dehydrogenase, no gene assigned.
- ATP + bicarbonate + pyruvate <-> ADP + oxaloacetate + phosphate in the cell. pyruvate carboxylase, no gene assigned.
- 2-oxoglutarate + acetyl-CoA <-> CoA + homocitrate in the cell. homocitrate synthase, no gene assigned.
- ADP + phosphoenolpyruvate <-> ATP + pyruvate in the cell. pyruvate kinase, no gene assigned.